Pathway figure: Model and Summary: RGS10 regulates pro-inflammatory gene expression through functional interaction with the SOCE machinery
Paper: RGS10 physically and functionally interacts with STIM2 and requires store-operated calcium entry to regulate proinflammatory gene expression in microglia. Menbere Wendimu, et al. Cell Signal. ;83:109974-109974. PMC8089042, F8
Text mining of the figure suggests these Homo sapiens genes: TG, STIM2, STIM1, UNG
Text mining of the figure suggests these Mus musculus genes: Tg, Stim2, Stim1, Ym, Ung

Caption: LPS facilitates extracellular calcium entry through plasma membrane Orai channels, a mechanism known as store-operated calcium entry (SOCE) (1). SOCE is activated through an upstream mechanism involving calcium depletion from intracellular stores. Upon ER depletion (2), calcium dissociates from the ER membrane resident calcium sensor STIM2, triggering STIM2 translocation to ER-PM junctions where it forms a complex with STIM1 and Orai subunits to form an active calcium channel (3). SOCE through Orai is tightly coupled to activation of the phosphatase calcineurin (4), which triggers activation of downstream substrates and promotes the expression of pro-inflammatory genes (5). Our data demonstrate that LPS requires an intact SOCE pathway including STIM2, Orai, and calcineurin to trigger pro-inflammatory gene expression through undefined, indirect mechanisms. We previously showed that RGS10 (R10) suppresses LPS-induced pro-inflammatory gene expression in a G-protein independent mechanism. Here, we show that RGS10 selectively interacts with STIM2, and RGS10-mediated regulation of LPS response requires activation of the STIM2-Orai-Calcineurin pathway (6). Depletion of intracellular calcium (2) activates SOCE and enhances LPS response (7), and RGS10 suppresses SOCE triggered by store depletion (8). In addition to G protein-independent regulation of LPS response, RGS10 also mediates signaling in microglia through its canonical interaction with Gαi subunits (9). The interplay of RGS10 co-regulation of these two critical pathways and the specific role of RGS10-STIM2 biochemical interaction is unknown. It is plausible that RGS10 regulates SOCE and downstream pro-inflammatory response by interacting with and/or modulating STIIM2 function such as STIM2 activation, PM translocation, and interaction with STIM1/Orai channel (3). Similar to the regulation of TLR4 response, RGS10 also suppresses thrombin-stimulated pro-inflammatory genes through a mechanism requiring Orai activity, suggesting that RGS10 has the potential to regulate a broad range of inflammatory responses that depend on SOCE. The effects of pharmacological agents Thapsigargin (TG), YM58483 (YM), and cyclosporine A (CsA) are shown.
